Reaction: ethanolamine + a long-chain fatty acid = an N-(long-chain fatty acyl)ethanolamine + H2O
Not balanced or not checked.
Compounds:
- ethanolamine (MNXM218; chebi:57603), C2H8NO, charge 1, SMILES [NH3+]CCO
- a long-chain fatty acid (MNXM726856; chebi:57560), CO2*, charge -1, SMILES [*]C(=O)[O-]
- an N-(long-chain fatty acyl)ethanolamine (MNXM736753; chebi:15897), C3H6NO2*, charge 0, SMILES [*]C(=O)NCCO
- H2O (WATER; mnx:WATER), H2O, charge 0, SMILES [H]O[H]

The same reaction in each source database:
- Rhea: an N-(long-chain fatty acyl)ethanolamine + H2O = a long-chain fatty acid + ethanolamine

Names: N-(long-chain-acyl)ethanolamine deacylase
EC numbers: 3.5.1.60 (N-(long-chain-acyl)ethanolamine deacylase)
Source identifiers: Rhea 17505
MetaNetX MNXR165882
